Spermidine/putrescine-binding periplasmic protein (potD, b1123, UniProt P0AFK9); also called SPBP

Organism: Escherichia coli K-12 MG1655
Location: Periplasm
General function: Involved in transporter activity
Specific function: Required for the activity of the bacterial periplasmic transport system of putrescine and spermidine. Polyamine binding protein

Metabolites:
Adenosine triphosphate; ADP; Hydrogen ion; Phosphate; Putrescine; Spermidine; Water

Gene Ontology:
Component: cell part; outer membrane-bounded periplasmic space; periplasmic space
Function: transporter activity
Process: establishment of localization; transport

References:
PMID 9278503, PMID 1939142, PMID 16738553, PMID 9298646, PMID 8194593, PMID 8905232, PMID 8897598, PMID 8621624